Pathway figure: Schematic depicting the canonical and noncanonical TGFB signaling systems coupled to EMT in MECs
Paper: The Pathophysiology of Epithelial-Mesenchymal Transition Induced by Transforming Growth Factor-β in Normal and Malignant Mammary Epithelial Cells. Molly A. Taylor, et al. J Mammary Gland Biol Neoplasia. ;15(2):169-190. PMC3721368, F1
Candidate Homo sapiens genes, from OCR of the figure and alias matching: SMAD3, SMAD2, SRC, SMURF1, SMAD4, RHOA, ILK, MTOR, STAT3, ZEB1

Caption: Schematic depicting the canonical and noncanonical TGF-β signaling systems coupled to EMT in MECs. Transmembrane signaling by TGF-β ensues through its binding and activation of the Ser/Thr protein kinase receptors, TβR-I and TβR-II. Indeed, TGF-β binding to either TβR-III or TβR-II enables the recruitment and transphosphorylation of TβR-I, resulting its activation and subsequent phosphorylation the receptor-activated Smads, Smad2 and Smad3. Once activated, Smad2/3 form heterocomplexes with common the Smad, Smad4, which collectively translocate en masse to the nucleus to regulate the expression of TGF-β-responsive genes in concert with an ever expanding list of transcriptional coactivators and repressors. This branch of the bifurcated TGF-β signaling system represents the “canonical” or “Smad2/3-dependent” TGF-β pathway (left). Alternatively, TGF-β also activates a variety of “noncanonical” or “Smad2/3-independent” effectors, including Par6, NF-κB, ILK, FAK, Src, a variety of small GTPases, members of the MAP kinase family (e.g., ERK1/2, JNK, and p38 MAPK), and the PI3K:AKT:mTOR signaling axis (right). Activation of members of the Snail, ZEB, or bHLH family of transcription factors promote EMT by transcriptionally repressing the production of E-cadherin transcripts (bottom). Imbalances between canonical and noncanonical TGF-β signaling pathways have recently been identified and established as casual aberrancies underlying the initiation of oncogenic TGF-β signaling and its initiation of EMT in normal and malignant MECs. See text for details.
